FHL2-FOXO1-SIRT1 complex
Homo sapiens, CORUM

The authors came to the following results: 1. FHL2 colocalizes and interacts with FOXO1 in prostate cancer cells. 2. FHL2 inhibits the activation of an IRS-driven reporter gene by FOXO1 in the presence but not in the absence of SIRT1 activity. 3. SIRT1 binds FOXO1, decreases its acetylation, and inhibits its transcriptional activity. 4. FHL2 interacts with SIRT1 and promotes its interaction with FOXO1. They suggest a model that FHL2 negates the transcriptional activity of FOXO1 by promoting its deacetylation by SIRT1.

Functions: nucleus; protein acetylation; protein deacetylation; negative regulation of DNA-templated transcription
Cell line: prostate cancer cells
Purification: coimmunoprecipitation
Reference: PMID 15692560

Subunits (3):
- FHL2 (four and a half LIM domains 2): Four and a half LIM domains protein 2
- FOXO1 (forkhead box O1): Forkhead box protein O1
- SIRT1 (sirtuin 1): NAD-dependent protein deacetylase sirtuin-1
